Compound: Isatin
KEGG compound C11129
Also called: 1H-Indole-2,3-dione

Properties:
  Formula: C8H5NO2
  Exact mass: 147.0320
  Mol weight: 147.13

Reactions:
  Isatin + H2O <=> Isatinate (R11181, EC 3.5.2.20)

Cross-references:
  CAS: 91-56-5
  PubChem: 13311
  ChEBI: 27539
  KNApSAcK: C00026981
  PDB-CCD: ISN[PDBj]
  NIKKAJI: J4.342G
